MNXR107505: quercitrin 3-L-rhamnohydrolase

Reaction: L-rhamnopyranose + quercetin = quercitrin + H2O
Mass and charge balanced.
EC numbers: 3.2.1.40 (alpha-L-rhamnosidase); 3.2.1.66 (Transferred entry: 3.2.1.40)

The same reaction in each source database:
- KEGG R02436 (quercitrin 3-L-rhamnohydrolase): Quercitrin + H2O <=> L-Rhamnose + Quercetin
- Rhea 17465: quercitrin + H2O = L-rhamnopyranose + quercetin
- ModelSEED rxn01760 (Quercitrin 3-L-rhamnohydrolase; R02436; quercitrin 3-L-rhamnohydrolase; quercitrinase): H2O + Quercitrin = Quercetin + L-Rhamnose
- ModelSEED rxn20659 (quercitrin 3-L-rhamnohydrolase; QUERCITRINASE-RXN.c; Quercitrin 3-L-rhamnohydrolase; quercitrinase): H2O + Quercitrin = Quercetin + L-Rhamnose
